EC 5.6.1.2: dynein ATPase (BRENDA) (part 4 of 4)

Protein in Pseudocentrotus depressus: sea urchin [Yokota 1987]; studied in [Nakano 2011]
Natural substrates and products in Pseudocentrotus depressus: ATP + H2O + a dynein associated with a microtubule at position n -> ADP + phosphate + a dynein associated with a microtubule at position n-1 (toward the minus end) [Yokota 1987]
Substrates and products in Pseudocentrotus depressus: ATP + H2O + a dynein associated with a microtubule at position n -> ADP + phosphate + a dynein associated with a microtubule at position n-1 (toward the minus end) (microtuble activated activity) [Nakano 2011]
Activators (+) in Pseudocentrotus depressus: axonemes (salt-extracted axonemes cause a 7 to 8fold activation of 21S dynein, maximum activation with axoneme/dynein weight ratio 14/1, low ionic strength, pH 7.9-8.3) [Yokota 1987]; KCl (linear increase in the range of 0.1 M and 0.6 M KCl) [Yokota 1987]
Specific activity in Pseudocentrotus depressus: 0.05 µmol/min/mg (21S sucrose gradient fraction, 4 mM MgSO4, 0.5 mM EDTA, 1 mM ATP, pH 8) [Yokota 1987]; 0.08 µmol/min/mg (21S sucrose gradient fraction, 4 mM MgSO4, 0.5 mM EDTA, 1 mM ATP, pH 8, in the absence of KCL) [Yokota 1987]
Source tissue in Pseudocentrotus depressus: spermatozoon [Nakano 2011]
pH optimum in Pseudocentrotus depressus: 8.2 [Yokota 1987]
pH range in Pseudocentrotus depressus: 6.7-8.2 [Yokota 1987]
Names used in Pseudocentrotus depressus: axonemal dynein [Nakano 2011]

Protein in Aspergillus nidulans: studied in [Zhang 2003, Zhuang 2007, Zhang 2010]
Natural substrates and products in Aspergillus nidulans: ATP + H2O + a dynein associated with a microtubule at position n -> ADP + phosphate + a dynein associated with a microtubule at position n-1 (toward the minus end) (dynactin and cytoplasmic dynein require each other for microtubule plus-end accumulation. The presence of cytoplasmic dynein is also important for the microtubule plus-end accumulation of NADF) [Zhang 2003]
Substrates and products in Aspergillus nidulans: ATP + H2O + a dynein associated with a microtubule at position n -> ADP + phosphate + a dynein associated with a microtubule at position n-1 (toward the minus end) [Zhang 2003]
Activators (+) in Aspergillus nidulans: kinesin-1-dpendent plus-end localization might facilitate the interaction between the early endosomes and the dynein motors but is not a prerequisite for dynein ATPase activation [Zhang 2010]
Localisation in Aspergillus nidulans: cytoplasm (the presence of cytoplasmic dynein is also important for the microtubule plus-end accumulation of NADF) [Zhang 2003]; microtubule (dynactin and cytoplasmic dynein require each other for microtubule plus-end accumulation) [Zhang 2003]
Variants in Aspergillus nidulans: L1098F (mutation in the stem region of dynein heavy chain, suppression of the phenotype of nudF/lis1 loss) [Zhuang 2007]; R3086C (mutation in the end of AAA4 domain of dynein heavy chain, suppression of the phenotype of nudF/lis1 loss. Mutation causes a decrease in the basal level of dynein ATPase activity and an increase in dynein distribution along microtubules) [Zhuang 2007]; DELTAkinA (kinesin-1 mutant, has normal ATPase activity despite the absence of dynein plus-end accumulation) [Zhang 2010]
pH optimum in Aspergillus nidulans: 8 (assay at) [Zhang 2010]
Temperature optimum in Aspergillus nidulans: 37 °C (assay at) [Zhang 2010]
Purification in Aspergillus nidulans: S-tag affinity purification [Zhang 2010]

Protein in Dictyostelium sp.: studied in [Kon 2004]
Substrates and products in Dictyostelium sp.: ATP + H2O + a dynein associated with a microtubule at position n -> ADP + phosphate + a dynein associated with a microtubule at position n-1 (toward the minus end) (ATP binding and its hydrolysis only at P1 site (nucleotide-binding/hydrolysis site) are essential for the motor activities of the cytoplasmic dynein and suggests that the other nucleotide-binding/hydrolysis sites regulate the motor activities. Among them, nucleotide binding at the P3 site is not essential but is critical for microtubule-activated ATPase and motile activities of cytoplasmic dynein) [Kon 2004]
KM in Dictyostelium sp.: KM-values for dynein motor domains in which mutations are introduced to block nucleotide binding at each of the four ATPase associated modules [Kon 2004]
kcat in Dictyostelium sp.: kcat for dynein motor domains in which mutations are introduced to block nucleotide binding at each of the four ATPase associated modules [Kon 2004]
Localisation in Dictyostelium sp.: cytoplasm [Kon 2004]
Cloning in Dictyostelium sp.: dynein motor domains in which mutations are introduced to block nucleotide binding at each of the fourATPase associated modules [Kon 2004]
Purification in Dictyostelium sp.: dynein motor domains in which mutations are introduced to block nucleotide binding at each of the fourATPase associated modules [Kon 2004]
Names used in Dictyostelium sp.: dynein [Kon 2004]

Protein in Leishmania donovani: studied in [Reddy 2017, Mukhopadhyay 2018]
Inhibitors (-) in Leishmania donovani: ciliobrevin A (decreases flagellar beat frequency of swimming parasites in a concentration dependent manner. Beat frequency of live and reactivated Leishmania donovani decreases by approximately 89% and 41% respectively in the presence of 0.25 mM ciliobrevin A. This inhibition is lost when ciliobrevin A is removed, suggesting its effects are reversible) [Reddy 2017]; ciliobrevin A (dynein activity of flagellar cells is more strongly inhibited compared to ciliary cells irrespective of the mechanism of inhibition) [Mukhopadhyay 2018]; erythro-9-(2-hydroxy-3-nonyl)adenine (dynein activity of flagellar cells is more strongly inhibited compared to ciliary cells irrespective of the mechanism of inhibition) [Mukhopadhyay 2018]; vanadate (dynein activity of flagellar cells is more strongly inhibited compared to ciliary cells irrespective of the mechanism of inhibition) [Mukhopadhyay 2018]
Function in Leishmania donovani: physiological function (dynein ATPases possibly are responsible for power generation and waveform maintenance of the flagellum of Leishmania donovani) [Reddy 2017]
Localisation in Leishmania donovani: flagellar axoneme [Reddy 2017, Mukhopadhyay 2018]
Source tissue in Leishmania donovani: flagellum (the flagellum possesses two waveforms. The flagellar form (tip-to-base) responsible for forward movements and ciliary form (base-to-tip) possibly responsible for reorientation in response to changes in surroundings. Dyneins responsible for the two waveforms in Leishmania bear different structural and functional conformations. During ciliary beating, there is heterogeneity along the flagellum) [Mukhopadhyay 2018]

Protein in Drosophila melanogaster: studied in [Goshima 2005, Morales-Mulia 2005]
Natural substrates and products in Drosophila melanogaster: ATP + H2O + a dynein associated with a microtubule at position n -> ADP + phosphate + a dynein associated with a microtubule at position n-1 (toward the minus end) (dynein has a dominant function in transporting kinetochore microtubule bundles (K fibers) to the centrosomes) [Goshima 2005]; ATP + H2O + a dynein associated with a microtubule at position n -> ADP + phosphate + a dynein associated with a microtubule at position n-1 (toward the minus end) (dynein-dynactin, Asp, and KLP10A have complex interdependent functions in spindle pole focusing and centrosome attachment) [Morales-Mulia 2005]
Substrates and products in Drosophila melanogaster: ATP + H2O + a dynein associated with a microtubule at position n -> ADP + phosphate + a dynein associated with a microtubule at position n-1 (toward the minus end) [Goshima 2005, Morales-Mulia 2005]
Source tissue in Drosophila melanogaster: SCHNEIDER-2 cell [Goshima 2005]; S2 cell [Morales-Mulia 2005]
Names used in Drosophila melanogaster: dynein [Goshima 2005, Morales-Mulia 2005]

Protein in Leishmania mexicana: Q4KXA6, Q4KXA7 (Q4KXA6: cytoplasmic dynein heavy chain 2.1; Q4KXA7: cytoplasmic dynein heavy chain 2.2) [Adhiambo 2005]
Natural substrates and products in Leishmania mexicana: ATP + H2O + a dynein associated with a microtubule at position n -> ADP + phosphate + a dynein associated with a microtubule at position n-1 (toward the minus end) (cytoplasmic dynein heavy chain 2.2 is required for flagellar assembly and also participates in maintenance of promastigote cell shape. LmxDHC2.2 is not an essential gene) [Adhiambo 2005]; ATP + H2O + a dynein associated with a microtubule at position n -> ADP + phosphate + a dynein associated with a microtubule at position n-1 (toward the minus end) (Lmxdhc2.1 that encodes cytoplasmic dynein heavy chain 2.1 is an essentail gene in Leishmania) [Adhiambo 2005]
Localisation in Leishmania mexicana: cytoplasm [Adhiambo 2005]
Names used in Leishmania mexicana: cytoplasmic dynein heavy chain 2.1 [Adhiambo 2005]; cytoplasmic dynein heavy chain 2.2 [Adhiambo 2005]; dynein-2 [Adhiambo 2005]

Protein in Sus scrofa: studied in [Toba 2006, Walter 2010]
Substrates and products in Sus scrofa: measurement of mechanical properties of single dynein molecules. the velocity of dynein movement is around 800 nm/s, the maximum force is 7-8 pN and independent of the ATP concentration. Dynein exhibits forward and backward steps of 8 nm, independent of load. The large dynein heads may take 16 nm steps by using an overlapping hand-over-hand mechanism [Toba 2006]; ATP + H2O + a dynein associated with a microtubule at position n -> ADP + phosphate + a dynein associated with a microtubule at position n-1 (toward the minus end) (the cytoplasmic dynein is a non-processive motor at low ATP concentrations. Processivity can be restored even in the absence of dynactin by increasing the ATP concentration to 0.1 mM) [Walter 2010]
Specific activity in Sus scrofa: at 0.001 mM ATP cytoplasm dynein only performed discrete single binding events. At this low ATP concentration dynein behaves as a non-processive motor. At low ATP dynein undergoes a -8 nm apparent working stroke and the lifetime of these binding events depends on ATP concentration [Walter 2010]
Localisation in Sus scrofa: cytoplasm [Walter 2010]
Source tissue in Sus scrofa: brain [Toba 2006, Walter 2010]
Names used in Sus scrofa: dynein [Walter 2010]

Protein in Caenorhabditis elegans: studied in [Gibbons 1988, Schmidt 2005]
Natural substrates and products in Caenorhabditis elegans: ATP + H2O + a dynein associated with a microtubule at position n -> ADP + phosphate + a dynein associated with a microtubule at position n-1 (toward the minus end) [Gibbons 1988]; ATP + H2O + a dynein associated with a microtubule at position n -> ADP + phosphate + a dynein associated with a microtubule at position n-1 (toward the minus end) (dynein is required directly for rotation of the centrosome/nucleus complex onto the proper embryonic axis, for correct chromosome congression, and for timely initiation of anaphase) [Schmidt 2005]
Substrates and products in Caenorhabditis elegans: ATP + H2O + a dynein associated with a microtubule at position n -> ADP + phosphate + a dynein associated with a microtubule at position n-1 (toward the minus end) [Schmidt 2005]
Localisation in Caenorhabditis elegans: cytoplasm [Schmidt 2005]
Names used in Caenorhabditis elegans: dynein [Schmidt 2005]

Protein in Saccharomyces cerevisiae ATCC 204508: DYN1 (P36022) (dynein heavy chain) [DeWitt 2015]; DYN1 (P36022) [Nicholas 2015]
Natural substrates and products in Saccharomyces cerevisiae ATCC 204508: ATP + H2O + a dynein associated with a microtubule at position n -> ADP + phosphate + a dynein associated with a microtubule at position n-1 (toward the minus end) (cytoplasmic dynein is an AAA+ motor responsible for intracellular cargo transport and force generation along microtubules) [DeWitt 2015]; ATP + H2O + a dynein associated with a microtubule at position n -> ADP + phosphate + a dynein associated with a microtubule at position n-1 (toward the minus end) [Nicholas 2015]
Substrates and products in Saccharomyces cerevisiae ATCC 204508: ATP + H2O + a dynein associated with a microtubule at position n -> ADP + phosphate + a dynein associated with a microtubule at position n-1 (toward the minus end) (dynein contains multiple ATPase subunits, with AAA1 serving as the primary catalytic site. ATPase activity at AAA3 is also essential for robust motility. The AAA3 domain of cytoplasmic dynein acts as a switch to facilitate microtubule release) [DeWitt 2015]; ATP + H2O + a dynein associated with a microtubule at position n -> ADP + phosphate + a dynein associated with a microtubule at position n-1 (toward the minus end) (dynein is responsible for most microtubule minus-end-directed motility. Dynein contains four AAA+ ATPases per motor domain (AAA1-4). The main site of ATP hydrolysis is AAA1. ATP binding to AAA1 induces microtubule release only if AAA3 is in the posthydrolysis state) [Nicholas 2015]

Protein in Strongylocentrotus intermedius: studied in [Inoue 2007]
Substrates and products in Strongylocentrotus intermedius: ATP + H2O + a dynein associated with a microtubule at position n -> ADP + phosphate + a dynein associated with a microtubule at position n-1 (toward the minus end) [Inoue 2007]; BODIPY-FL-ATP + H2O + a dynein associated with a microtubule at position n -> BODIPY-FL-ADP + phosphate + a dynein associated with a microtubule at position n-1 (toward the minus end) (fluorescent ATP analogue, hydrolysis at 78% of the rate with ATP, without induction of microtubule translocation or sliding disintegration of elastase-treated axonemes. After preincubation with nonhydrolysable adenosine 5'-(beta:gamma-imido)triphosphate, BODIPY-FL-ATP induces sliding disintegration in about 10% of the axonemes) [Inoue 2007]; both noncatalytic ATP binding and stable ADP binding, in addition to ATP hydrolysis, are involved in the regulation of the chemo-mechanical transduction in axonemial dynein [Inoue 2007]
Source tissue in Strongylocentrotus intermedius: sperm (flagellum of sperm) [Inoue 2007]

Protein in Ciona sp.: studied in [Dey 1991]
Natural substrates and products in Ciona sp.: ATP + H2O + a dynein associated with a microtubule at position n -> ADP + phosphate + a dynein associated with a microtubule at position n-1 (toward the minus end) [Dey 1991]
Post-translational modification in Ciona sp.: side-chain modification (alpha and beta heavy chains and a dynein light chain of sperm flagella are rapidly phosphorylated during in vivo activation of motility or in vitro activation of motility by incubation with cyclic-AMP) [Dey 1991]
Purification in Ciona sp.: high-salt extraction, 0.6 M NaCl, sucrose density gradient [Dey 1991]

Protein in Oncorhynchus mykiss: studied in [Woolsey 2004]
Source tissue in Oncorhynchus mykiss: sperm (flagella isolated from) [Woolsey 2004]
pH optimum in Oncorhynchus mykiss: 7.6 [Woolsey 2004]
pH range in Oncorhynchus mykiss: 7 (activity is about 3.5fold less than at pH 7.6) [Woolsey 2004]

Protein in Xenopus laevis: studied in [Marrari 2004]
Natural substrates and products in Xenopus laevis: ATP + H2O + a dynein associated with a microtubule at position n -> ADP + phosphate + a dynein associated with a microtubule at position n-1 (toward the minus end) (dynein is required for formation and early maintenance of the vegetal microtubule array) [Marrari 2004]
Substrates and products in Xenopus laevis: ATP + H2O + a dynein associated with a microtubule at position n -> ADP + phosphate + a dynein associated with a microtubule at position n-1 (toward the minus end) [Marrari 2004]
Source tissue in Xenopus laevis: egg [Marrari 2004]

Protein in Leishmania infantum / Trypanosoma brucei: organism contains two dynein-2 isoforms [Adhiambo 2005]
Natural substrates and products in Leishmania infantum / Trypanosoma brucei: ATP + H2O + a dynein associated with a microtubule at position n -> ADP + phosphate + a dynein associated with a microtubule at position n-1 (toward the minus end) [Adhiambo 2005]
Localisation in Leishmania infantum / Trypanosoma brucei: cytoplasm [Adhiambo 2005]
Names used in Leishmania infantum / Trypanosoma brucei: dynein-2 [Adhiambo 2005]

Protein in Leishmania major: LMJF_22_1110 (Q4QBN6) (cytoplasmic dynein, heavy chain 1; organism contains two dynein-2 isoforms) [Adhiambo 2005]
Natural substrates and products in Leishmania major: ATP + H2O + a dynein associated with a microtubule at position n -> ADP + phosphate + a dynein associated with a microtubule at position n-1 (toward the minus end) [Adhiambo 2005]
Localisation in Leishmania major: cytoplasm [Adhiambo 2005]
Names used in Leishmania major: dynein-2 [Adhiambo 2005]

Protein in Asterias: starfish [Bell 1983]
Natural substrates and products in Asterias: ATP + H2O + a dynein associated with a microtubule at position n -> ADP + phosphate + a dynein associated with a microtubule at position n-1 (toward the minus end) [Bell 1983]
Specific activity in Asterias: 0.8 µmol/min/mg [Bell 1983]

Protein in Colobocentrotus sp.: sea urchin [Bell 1983]
Natural substrates and products in Colobocentrotus sp.: ATP + H2O + a dynein associated with a microtubule at position n -> ADP + phosphate + a dynein associated with a microtubule at position n-1 (toward the minus end) [Bell 1983]
Specific activity in Colobocentrotus sp.: 2.8 µmol/min/mg [Bell 1983]

Protein in Lytechinus pictus: studied in [Anderson S.A.; Purich 1982]
Natural substrates and products in Lytechinus pictus: ATP + H2O + a dynein associated with a microtubule at position n -> ADP + phosphate + a dynein associated with a microtubule at position n-1 (toward the minus end) [Anderson S.A.; Purich 1982]
KM in Lytechinus pictus: 0.02 mM for ATP (latent dynein ATPase 1, in the presence of 0.02 mM P1,P5-di(adenosine-5')-pentaphosphate) [Anderson S.A.; Purich 1982]

Protein in Tetrahymena sp.: studied in [Schaffner 2006]
Substrates and products in Tetrahymena sp.: ATP + H2O + a dynein associated with a microtubule at position n -> ADP + phosphate + a dynein associated with a microtubule at position n-1 (toward the minus end) [Schaffner 2006]
Localisation in Tetrahymena sp.: cilium [Schaffner 2006]

Protein in Aequipecten sp. / Unio sp.: gill [Bell 1983]
Natural substrates and products in Aequipecten sp. / Unio sp.: ATP + H2O + a dynein associated with a microtubule at position n -> ADP + phosphate + a dynein associated with a microtubule at position n-1 (toward the minus end) [Bell 1983]

Protein in Danio rerio: studied in [Colantonio 2009]
Names used in Danio rerio: motor protein [Colantonio 2009]

Protein in Tetrahymena thermophila SB210: studied in [Maheshwari 2012]
Substrates and products in Tetrahymena thermophila SB210: ATP + H2O + a dynein associated with a microtubule at position n -> ADP + phosphate + a dynein associated with a microtubule at position n-1 (toward the minus end) [Maheshwari 2012]

Protein in Gallus gallus White leghorn: studied in [Ashizawa 2013]
Natural substrates and products in Gallus gallus White leghorn: ATP + H2O + a dynein associated with a microtubule at position n -> ADP + phosphate + a dynein associated with a microtubule at position n-1 (toward the minus end) [Ashizawa 2013]

Protein in Schizosaccharomyces pombe 972: mdn1 (O94248) [Mickolajczyk 2020]
Substrates and products in Schizosaccharomyces pombe 972: ATP + ribosome 60S subunit -> ? [Mickolajczyk 2020]

References:
[Dey 1991] Dey, C.S.; Brokaw, C.J. Activation of Ciona sperm motility: phosphorylation of dynein polypeptides and effects of a tyrosine kinase inhibitor (1991), J. Cell Sci., 100, 815-824.
[Gibbons 1988] Gibbons, I.R. Dynein ATPases as microtubule motors (1988), J. Biol. Chem., 263, 15837-15840.
[Yokota 1987] Yokota, E.; Mabuchi, I.; Sato, H. Activation of sea urchin sperm flagellar dynein ATPase activity by salt-extracted axonemes (1987), J. Biochem., 102, 31-41.
[Bell 1983] Bell, C.W.; Gibbons, I.R. Preparation and properties of dynein ATPase (1983), Muscle Nonmuscle Motil., 2, 1-36.
[Anderson S.A.; Purich 1982] Anderson S.A.; Purich, D.L. A reinvestigation of dynein ATPase kinetics and the inhibitory action of vanadate (1982), J. Biol. Chem., 257, 6656-6658.
[Woolsey 2004] Woolsey, J.; Ingermann, R.L. Acquisition of the potential for sperm motility in steelhead (Oncorhynchus mykiss): effect of pH on dynein ATPase (2004), Fish Physiol. Biochem., 29, 47-56.
[Zhang 2003] Zhang, J.; Li, S.; Fischer, R.; Xiang, X. Accumulation of cytoplasmic dynein and dynactin at microtubule plus ends in Aspergillus nidulans is kinesin dependent (2003), Mol. Biol. Cell, 14, 1479-1488.
[Kon 2004] Kon, T.; Nishiura, M.; Ohkura, R.; Toyoshima, Y.Y.; Sutoh, K. Distinct functions of nucleotide-binding/hydrolysis sites in the four AAA modules of cytoplasmic dynein (2004), Biochemistry, 43, 11266-11274.
[Marrari 2004] Marrari, Y.; Rouviere, C.; Houliston, E. Complementary roles for dynein and kinesins in the Xenopus egg cortical rotation (2004), Dev. Biol., 271, 38-48.
[Goshima 2005] Goshima, G.; Nedelec, F.; Vale, R.D. Mechanisms for focusing mitotic spindle poles by minus end-directed motor proteins (2005), J. Cell Biol., 171, 229-240.
[Adhiambo 2005] Adhiambo, C.; Forney, J.D.; Asai, D.J.; LeBowitz, J.H. The two cytoplasmic dynein-2 isoforms in Leishmania mexicana perform separate functions (2005), Mol. Biochem. Parasitol., 143, 216-225.
[Schmidt 2005] Schmidt, D.J.; Rose, D.J.; Saxton, W.M.; Strome, S. Functional analysis of cytoplasmic dynein heavy chain in Caenorhabditis elegans with fast-acting temperature-sensitive mutations (2005), Mol. Biol. Cell, 16, 1200-1212.
[Morales-Mulia 2005] Morales-Mulia, S.; Scholey, J.M. Spindle pole organization in Drosophila S2 cells by dynein, abnormal spindle protein (Asp), and KLP10A (2005), Mol. Biol. Cell, 16, 3176-3186.
[Schaffner 2006] Schaffner, S.C.; Jose, J.V. Biophysical model of self-organized spindle formation patterns without centrosomes and kinetochores (2006), Proc. Natl. Acad. Sci. USA, 103, 11166-11171.
[Inoue 2007] Inoue, Y.; Shingyoji, C. The roles of noncatalytic ATP binding and ADP binding in the regulation of dynein motile activity in flagella (2007), Cell Motil. Cytoskeleton, 64, 690-704.
[Zhuang 2007] Zhuang, L.; Zhang, J.; Xiang, X. Point mutations in the stem region and the fourth AAA domain of cytoplasmic dynein heavy chain partially suppress the phenotype of NUDF/LIS1 loss in Aspergillus nidulans (2007), Genetics, 175, 1185-1196.
[Toba 2006] Toba, S.; Watanabe, T.M.; Yamaguchi-Okimoto, L.; Toyoshima, Y.Y.; Higuchi, H. Overlapping hand-over-hand mechanism of single molecular motility of cytoplasmic dynein (2006), Proc. Natl. Acad. Sci. USA, 103, 5741-5745.
[Colantonio 2009] Colantonio, J.R.; Vermot, J.; Wu, D.; Langenbacher, A.D.; Fraser, S.; Chen, J.N.; Hill, K.L. The dynein regulatory complex is required for ciliary motility and otolith biogenesis in the inner ear (2009), Nature, 457, 205-209.
[Zhang 2010] Zhang, J.; Zhuang, L.; Lee, Y.; Abenza, J.F.; Penalva, M.A.; Xiang, X. The microtubule plus-end localization of Aspergillus dynein is important for dynein-early-endosome interaction but not for dynein ATPase activation (2010), J. Cell Sci., 123, 3596-3604.
[Walter 2010] Walter, W.J.; Brenner, B.; Steffen, W. Cytoplasmic dynein is not a conventional processive motor (2010), J. Struct. Biol., 170, 266-269.
[Nakano 2011] Nakano, I.; Fujiwara, R.; Wada, M.; Shingyoji, C. Effects of iodide on the coupling between ATP hydrolysis and motile activity in axonemal dynein (2011), Cytoskeleton (Hoboken), 68, 279-289.
[Maheshwari 2012] Maheshwari, A.; Ishikawa, T. Heterogeneity of dynein structure implies coordinated suppression of dynein motor activity in the axoneme (2012), J. Struct. Biol., 179, 235-241.
[Ashizawa 2013] Ashizawa, K.; Oyama, N.; Katayama, S.; Narumi, K.; Tatemoto, H.; Tsuzuki, Y. Regulation of fowl sperm motility: evidence for the indirect, but not direct, involvement of dynein-ATPase activity on the reversible temperature-dependent immobilization (2013), Theriogenology, 79, 558-565.
[Reddy 2017] Reddy, G.S.; Mukhopadhyay, A.G.; Dey, C.S. Characterization of ciliobrevin A mediated dynein ATPase inhibition on flagellar motility of Leishmania donovani (2017), Mol. Biochem. Parasitol., 214, 75-81 .
[Mukhopadhyay 2018] Mukhopadhyay, A.G.; Dey, C.S. Effect of inhibition of axonemal dynein ATPases on the regulation of flagellar and ciliary waveforms in Leishmania parasites (2018), Mol. Biochem. Parasitol., 225, 27-37 .
[DeWitt 2015] DeWitt, M.A.; Cypranowska, C.A.; Cleary, F.B.; Belyy, V.; Yildiz, A. The AAA3 domain of cytoplasmic dynein acts as a switch to facilitate microtubule release (2015), Nat. Struct. Mol. Biol., 22, 73-80 .
[Nicholas 2015] Nicholas, M.P.; Berger, F.; Rao, L.; Brenner, S.; Cho, C.; Gennerich, A. Cytoplasmic dynein regulates its attachment to microtubules via nucleotide state-switched mechanosensing at multiple AAA domains (2015), Proc. Natl. Acad. Sci. USA, 112, 6371-6376 .
[Mickolajczyk 2020] Mickolajczyk, K.J.; Olinares, P.D.B.; Niu, Y.; Chen, N.; Warrington, S.E.; Sasaki, Y.; Walz, T.; Chait, B.T.; Kapoor, T.M. Long-range intramolecular allostery and regulation in the dynein-like AAA protein Mdn1 (2020), Proc. Natl. Acad. Sci. USA, 117, 18459-18469.